# PAX2 (paired box 2)

Organism: Homo sapiens
Source: TRRUST v2
Content: regulatory links found by sentence-based text mining and checked by hand

Repressed targets (1):
- TP53 (tumor protein p53): PMID 8521821

Targets, direction not stated (5):
- L1CAM (L1 cell adhesion molecule): PMID 21880579
- WT1 (WT1 transcription factor): PMID 9178767
- ADAM10 (ADAM metallopeptidase domain 10): PMID 21876729, 21880579
- ERBB2 (erb-b2 receptor tyrosine kinase 2): PMID 10991938
- NCAM1 (neural cell adhesion molecule 1): PMID 16406048, 19485921
